MNXR134079: beta-lactamase

Reaction: mecillinam (MNXM735255) + H2O (WATER) = Substituted beta-amino acid (MNXM740674)
Not balanced or not checked.
Compounds:
- mecillinam (MNXM735255; chebi:51208), C15H23N3O3S, charge 0, SMILES CC1(C)S[C@@H]2[C@H](N=CN3CCCCCC3)C(=O)N2[C@H]1C(=O)O
- H2O (WATER; mnx:WATER), H2O, charge 0, SMILES [H]O[H]
- Substituted beta-amino acid (MNXM740674; sabiorkM:6865)
EC numbers: 3.5.2.6 (beta-lactamase)

The same reaction in each source database:
- SABIO-RK 9875: H2O + Mecillinam = Substituted beta-amino acid
